Possible Homo sapiens genes, matched automatically to the figure's text: EIF2A, LONP1, UBL5

Caption: Unfolded proteins, accumulating in the mitochondria, are digested by the protease CLPP-1 into short peptides. These peptides are exported into the cytoplasm through a transporter HAF-1 and by a yet unknown mechanism inhibit mitochondrial import. Impairment of the import allows the nuclear translocation of transcription factor ATFS-1, which in non-stress conditions moves into the mitochondria and is degraded by protease LONP-1. ATFS-1, together with other nuclear factors UBL-5 and DVE-1 activate the protective UPRmt target genes, which reconstitute the mitochondrial proteostasis. In parallel to ATFS-1 mediated transcriptional response, ROS, produced by stressed mitochondria, activate the kinase GCN-2, which phosphorylates eIF2α, which leads to down-regulation of global translation and thus reduces the load of new mitochondrial proteins to be folded.
Paper: The mitochondrial unfolded protein response in mammalian physiology. Adrienne Mottis, et al. Mamm Genome. ;25(0):424-433. PMC4167215, Figure 1
Pathway figure: The mitochondrial unfolded protein response in mammalian physiology
